Reaction: 3 malonyl-CoA (MNXM1106093) + Cinnamoyl-NAC (MNXM167434) = 3 CO2 (MNXM13) + pinocembrin chalcone (MNXM5901) + N-acetylcysteamine (MNXM63546) + 3 CoA (MNXM727276)
Not balanced or not checked.
Compounds:
- malonyl-CoA (MNXM1106093; chebi:57384), C24H33N7O19P3S, charge -5, SMILES CC(C)(COP(=O)([O-])OP(=O)([O-])OC[C@H]1O[C@@H](N2C=NC3=C2N=CN=C3N)[C@H](O)[C@@H]1OP(=O)([O-])[O-])[C@@H](O)C(=O)NCCC(=O)NCCSC(=O)CC(=O)[O-]
- Cinnamoyl-NAC (MNXM167434; sabiorkM:22806)
- CO2 (MNXM13; chebi:16526), CO2, charge 0, SMILES O=C=O
- pinocembrin chalcone (MNXM5901; chebi:80484), C15H12O4, charge 0, SMILES O=C(/C=C/C1=CC=CC=C1)C1=C(O)C=C(O)C=C1O
- N-acetylcysteamine (MNXM63546; chebi:74410), C4H9NOS, charge 0, SMILES CC(=O)NCCS
- CoA (MNXM727276; chebi:57287), C21H32N7O16P3S, charge -4, SMILES CC(C)(COP(=O)([O-])OP(=O)([O-])OC[C@H]1O[C@@H](N2C=NC3=C2N=CN=C3N)[C@H](O)[C@@H]1OP(=O)([O-])[O-])[C@@H](O)C(=O)NCCC(=O)NCCS

The same reaction in each source database:
- SABIO-RK: 3 Malonyl-CoA + Cinnamoyl-NAC = 3 Coenzyme A + 3 CO2 + 2',4',6'-Trihydroxychalcone + N-Acetylcysteamine

Names: chalcone synthase
EC numbers: 2.3.1.74 (chalcone synthase)
Source identifiers: SABIO-RK 8193
MetaNetX MNXR133752
